Pathway: coenzyme F420 biosynthesis
Organism: Roseiflexus sp. (strain RS-1)

Class: Cofactor biosynthesis

Member: Phosphoenolpyruvate guanylyltransferase, gene fbiD (RoseRS_1139), UniProt A5USE3, EC 2.7.7.105
  phosphoenolpyruvate + GTP + H(+) = enolpyruvoyl-2-diphospho-5'-guanosine + diphosphate [RHEA:30519]
  Function: Guanylyltransferase that catalyzes the activation of phosphoenolpyruvate (PEP) as enolpyruvoyl-2-diphospho-5'-guanosine, via the condensation of PEP with GTP. It is involved in the biosynthesis of coenzyme F420, a hydride carrier cofactor.
  Evidence for the pathway: by sequence model
